RHEA:53608: 4-hydroxyestrone + O2 = (2Z,10Z)-3-hydroxy-5,17-dioxo-4,5-secoestra-2,10-diene-3-oate + H(+)

Left side:
- 4-hydroxyestrone: CHEBI:87602; formula C18H22O3, charge 0; SMILES C[C@]12CC[C@@H]3c4ccc(O)c(O)c4CC[C@H]3[C@@H]1CCC2=O
- O2 [dioxygen]: CHEBI:15379; formula O2, charge 0; SMILES O=O
Right side:
- (2Z,10Z)-3-hydroxy-5,17-dioxo-4,5-secoestra-2,10-diene-3-oate: CHEBI:137521; formula C18H21O5, charge -1; SMILES C[C@]12CC[C@@H]3/C(=C/C=C(\O)C(=O)[O-])C(=O)CC[C@H]3[C@@H]1CCC2=O
- H(+) [hydron]: CHEBI:15378; formula H, charge 1; SMILES [H+]
Reaction SMILES (left to right): [H][C@@]12CCC3=C(C=CC(O)=C3O)[C@@]1([H])CC[C@]1(C)C(=O)CC[C@@]21[H].O=O>>[H][C@@]12CCC(=O)[C@@]1(C)CC[C@]1([H])/C(=C/C=C(\O)C(=O)[O-])C(=O)CC[C@@]21[H].[H+]
Status: approved, chemically balanced.
Comment: RHEA:53608 part of RHEA:57684

Literature: PMID:28552583
